# L19_leader regulon

Organism: Geobacillus kaustophilus HTA426
Source: RegPrecise 3
Regulator type: RNA regulatory element
Size: 1 genes in 1 operons
Method: comparative genomics reconstruction; positions are relative to the first gene's start codon

Regulated operons:
Operon rplS
  Element: CGATGTTCCGCTGCA... at -58 (score 43)
  rplS (GK1202): LSU ribosomal protein L19p

Biological process: Ribosome biogenesis
Regulator family: RF00556
Regulog: L19_leader - Bacillales
